Relations of Homo sapiens MIER3 in Comparative Toxicogenomics Database, through Pathway Commons
Gene-to-gene relations here were derived automatically, often by joining two papers through a shared chemical. They need not mean that one gene acts on the other.

MIER3 has its expression controlled by NOG [PMID 27188386].
MIER3 is affected by 3,3',5-triiodo-L-thyronine [PMID 23397585]; FR900359 [PMID 37730182]; acrolein [PMID 32699268]; acrylamide [PMID 32763439]; all-trans-retinoic acid [PMID 33167477]; alpha-pinene [PMID 32699268]; benzo[a]pyrene [PMID 27901495]; coumarin [PMID 35688186]; cyclosporin A [PMID 27989131]; dicrotophos [PMID 28302478]; dorsomorphin [PMID 27188386]; doxorubicin [PMID 29803840]; ethyl methanesulfonate [PMID 23649840]; formaldehyde [PMID 20655997]; methyl methanesulfonate [PMID 23649840]; methylmercury chloride [PMID 28001369]; ozone [PMID 32699268]; p-chloromercuribenzoic acid [PMID 26272509]; perfluorohexanesulfonic acid [PMID 25812627, 37995155]; perfluorononanoic acid [PMID 25812627]; sodium arsenite [PMID 22714537, 29301061]; thimerosal [PMID 27188386]; trichostatin A [PMID 24935251, 26272509, 27188386]; valproic acid [PMID 23179753, 23527032, 24383497, 25979313, 26272509, 27188386 and 1 more]; volatile organic compound [PMID 32699268].